chloramphenicol(in) + ATP + H2O = chloramphenicol(out) + ADP + phosphate + H(+)
Rhea reaction RHEA:35287

Left side:
- chloramphenicol (inside): CHEBI:17698; formula C11H12Cl2N2O5, charge 0; SMILES O=C(N[C@H](CO)[C@H](O)c1ccc([N+](=O)[O-])cc1)C(Cl)Cl
- ATP [ATP(4−)]: CHEBI:30616; formula C10H12N5O13P3, charge -4; SMILES Nc1ncnc2c1ncn2[C@@H]1O[C@H](COP(=O)([O-])OP(=O)([O-])OP(=O)([O-])[O-])[C@@H](O)[C@H]1O
- H2O [water]: CHEBI:15377; formula H2O, charge 0; SMILES O
Right side:
- chloramphenicol (outside): CHEBI:17698; formula C11H12Cl2N2O5, charge 0; SMILES O=C(N[C@H](CO)[C@H](O)c1ccc([N+](=O)[O-])cc1)C(Cl)Cl
- ADP [ADP(3−)]: CHEBI:456216; formula C10H12N5O10P2, charge -3; SMILES Nc1ncnc2c1ncn2[C@@H]1O[C@H](COP(=O)([O-])OP(=O)([O-])[O-])[C@@H](O)[C@H]1O
- phosphate [hydrogenphosphate]: CHEBI:43474; formula HO4P, charge -2; SMILES O=P([O-])([O-])O
- H(+) [hydron]: CHEBI:15378; formula H, charge 1; SMILES [H+]
Reaction SMILES (left to right): O=C(N[C@H](CO)[C@H](O)C1=CC=C([N+](=O)[O-])C=C1)C(Cl)Cl.NC1=NC=NC2=C1N=CN2[C@@H]1O[C@H](COP(=O)([O-])OP(=O)([O-])OP(=O)([O-])[O-])[C@@H](O)[C@H]1O.[H]O[H]>>O=C(N[C@H](CO)[C@H](O)C1=CC=C([N+](=O)[O-])C=C1)C(Cl)Cl.NC1=NC=NC2=C1N=CN2[C@@H]1O[C@H](COP(=O)([O-])OP(=O)([O-])[O-])[C@@H](O)[C@H]1O.O=P([O-])([O-])O.[H+]
Status: approved, transport across a membrane, chemically balanced.

Enzymes curated in Swiss-Prot (1 proteins, 1 organisms):
- Aspergillus nidulans (strain FGSC A4 / ATCC 38163 / CBS 112.46 / NRRL 194 / M139) (Emericella nidulans): atrB, ABC multidrug transporter atrB (A0A1U8QKX8; physiological direction left-to-right; curator inference; PMID:9180695)

Literature: PMID:9180695
